Organism: Haemophilus influenzae (strain PittEE)

Member: 2-succinyl-5-enolpyruvyl-6-hydroxy-3-cyclohexene-1-carboxylate synthase, gene menD (CGSHiEE_01640), UniProt A5UAK7, EC 2.2.1.9
  isochorismate + 2-oxoglutarate + H(+) = 5-enolpyruvoyl-6-hydroxy-2-succinyl-cyclohex-3-ene-1-carboxylate + CO2 [RHEA:25593]
  Cofactors: Mg(2+), Mn(2+), thiamine diphosphate
  Function: Catalyzes the thiamine diphosphate-dependent decarboxylation of 2-oxoglutarate and the subsequent addition of the resulting succinic semialdehyde-thiamine pyrophosphate anion to isochorismate to yield 2-succinyl-5-enolpyruvyl-6-hydroxy-3-cyclohexene-1-carboxylate (SEPHCHC).
  Evidence for the pathway: by sequence model

Pathway: menaquinone biosynthesis (quinol/quinone metabolism) in Haemophilus influenzae (strain PittEE).
